Pathway figure: Metabolites of the hexosamine biosynthesis pathway (HBP) and protein O-Glycosylation (O-GlcNAc) modification
Paper: Hyperglycemia-Induced Aberrant Cell Proliferation; A Metabolic Challenge Mediated by Protein O-GlcNAc Modification. Tamás Nagy, et al. Cells. 2019 Sep;8(9):999. PMC6769692, F2

Caption: Metabolites of the hexosamine biosynthesis pathway (HBP) and protein O-Glycosylation (O-GlcNAc) modification. HBP branches off from glycolysis at fructose-6P. Thus, the amount of the end-product of HBP; UDP-N-acetyl-glucosamine (UDP-GlcNAc) depends on the rate of glucose entering the cells, but also on the rate of glycolysis that process the majority of fructose-6P. Increased glucose uptake or a block in glycolysis (e.g. inhibition of GAPDH by ROS) will increase the flux through HBP. It has to be noted that lipid (acetylation), protein (transfer of the amino group from glutamine) and nucleotide (linkage of N-acetyl-glucosamine to UDP) homeostasis may also influence HBP apart from carbohydrate metabolism []. UDP-GlcNAc is a substrate for many complex biomolecules and post-translational modifications. In particular, protein O-GlcNAc. As O-GlcNAc is recognized to modify and influence hundreds if not thousands of proteins, piling evidence suggests that it may be a direct mediator and feed-back mechanism between metabolic challenges and cellular adaptation and regulatory functions, including cell proliferation.
